Fbxl4 (MGI:MGI:2140367)
Organism: Mus musculus
Type: Gene Ontology causal activity model

Annotated activities:
- Fbxl4 acts causally upstream of or within autophagy of mitochondrion [PMID 32525278]